TNF superfamily
TNF superfamily: costimulation and clinical applications. Dass S Vinay, et al. Cell Biol Int. ;33(4):453-465. PMC2712666, Figure 6

With a few exceptions expression of CD137 is activation dependent. There is a variability in anti-CD137-mediated signaling. While in vitro anti-CD137 stimulation supports activation of both CD4+ and CD8+ T cells, in vivo effects mediated by anti-CD137 is complex. Administration of agonistic anti-CD137 mAbs supports robust CD8+ T cell expansion and constricts CD4+ T and B cell numbers and function. This latter in vivo effect of anti-CD137 is believed to result from over expression of IFN-γ, IL-10, TGF-β, granzymeB, perforin, and CTLA-4 and expansion of a novel immunoregulatory CD11c+CD8+ T cell subset. The increased IFN-g due to anti-mediated CD11c+CD8+ T cells upregulates indoleamine 2,3-dioxygenase (IDO) in competent cells which when interact with partnering CD4+ T cells causes their deletion. This can be reversed by neutralizing IDO activity by 1-mehtyltryptophan.

Automatic matches of the figure's words to Homo sapiens gene names (unchecked): TNF, CD4, IL10, CD8A, TGFB3, MYLIP, CD8B, TGFB2, ITGAX, CTLA4, TGFB1
